Curated chemical-gene interactions, Comparative Toxicogenomics Database
Organism: Chlorocebus aethiops

Effects on cell and tissue processes:
- the compound affects ATP metabolic process, in COS Cells (PMID 32949729)
- [the compound affects ATP metabolic process] which results in decreased abundance of Adenosine Triphosphate, in COS Cells (PMID 32949729)
- the compound results in increased negative regulation of cell population proliferation, in COS Cells (PMID 32949729)

Compound: Colchicine (MeSH D003078)
